Biosynthesis of viomycin in Streptomyces vinaceus

Organism: Streptomyces vinaceus (NCBI taxon 1960)
Biosynthetic class: NRPS, Type I
Locus: AY263398.1
Annotation: completeness unknown, quality questionable.

Compounds
- viomycin: C25H45N13O14S, 783.2930 Da; SMILES C1[C@@H](N=C(NC1[C@@H]2C(=O)NC[C@H](C(=O)N[C@@H](C(=O)N[C@H](C(=O)N/C(=C\NC(=O)N)/C(=O)N2)CO)CO)NC(=O)C[C@@H](CCCN)N)N)O.OS(=O)(=O)O; database ids pubchem:3034080

Assembly line
Modules named Unk have no recorded position, so they may be out of order or listed twice.
Module Unk01 on vioA (NRPS type1): adenylation selecting serine
Module Unk02 on vioA (NRPS type1): adenylation selecting serine
Module Unk03 on vioO (NRPS type1): adenylation selecting beta-lysine

Genes, in cluster order
- vioA (AAP92491.1): nonribosomal peptide synthetase. predicted role: biosynthetic; domain order AMP-binding - PCP - Condensation_LCL - AMP-binding - PCP - Condensation_LCL
- vioB (AAP92492.1): 2,3-diaminopropionate synthase. predicted role: biosynthetic, additional
- vioC (AAP92493.1): L-arginine beta-hydroxylase
- vioD (AAP92494.1): capreomycidine synthase. predicted role: biosynthetic, additional; domain order Aminotran_1_2
- vioE (AAP92495.1): permease. predicted role: transport
- vioF (AAP92496.1): nonribosomal peptide synthetase. predicted role: biosynthetic; domain order AMP-binding - PCP - Condensation_DCL
- vioG (AAP92497.1): nonribosomal peptide synthetase. predicted role: biosynthetic; domain order AMP-binding - PCP
- vioH (AAP92498.1): type II thioesterase. predicted role: biosynthetic, additional; domain order Thioesterase
- vioI (AAP92499.1): nonribosomal peptide synthetase. predicted role: biosynthetic, additional; domain order ACP - Condensation_LCL
- vioJ (AAP92500.1): 2,3-diaminopropionate alpha,beta-desaturase. predicted role: biosynthetic, additional; domains Acyl-CoA_dh_N, Acyl-CoA_dh_M, Acyl-CoA_dh_1
- vioK (AAP92501.1): ornithine cyclodeaminase. predicted role: biosynthetic, additional
- vioL (AAP92502.1): carbamoyltransferase. predicted role: biosynthetic, additional
- vioM (AAP92503.1): nonribosomal peptide synthetase. predicted role: biosynthetic, additional; domain order Condensation_LCL
- vioN (AAP92504.1): hypothetical protein. predicted role: biosynthetic, additional
- vioO (AAP92505.1): nonribosomal peptide synthetase. predicted role: biosynthetic; domain order AMP-binding - PCP
- vioP (AAP92506.1): lysine 2,3-aminomutase
- vph (AAP92507.1): viomycin phosphotransferase. predicted role: biosynthetic, additional; domains APH
- vioQ (AAP92508.1): capreomycidine hydroxylase
- vioR (AAP92509.1): transcriptional regulator. predicted role: regulatory
- vioS (AAP92510.1): viomycin phosphate phosphatase
- vioT (AAP92511.1): transcriptional regulator. predicted role: regulatory

References: PMID 12936980